Text mining of the figure suggests these Homo sapiens genes: TLR4, TIRAP, MYD88, TRAF3, TRAF6, TBK1, TAB1, TAB2, GSK3B, IRF3

Caption: GSK3β in TLR4 responses. GSK3β transcriptionally regulates pro- and anti-inflammatory cytokines and IFN-β production in TLR4 signaling pathway. In basal condition, GSK3β is constitutively active. GSK3β inhibits the binding of CREB to CBP, whereas it promotes the binding of NF-κB to CBP, leading to reduced anti-inflammatory cytokine production and enhanced pro-inflammatory production, respectively. GSK3β also inhibits AP1, such as c-Jun and ATF2, leading to reduced IFN-β production. Upon increased PI3K activation, GSK3β is phosphorylated and inactivated, leading to enhanced anti-inflammatory cytokine and IFN-β production and reduced pro-inflammatory cytokine production.
Paper: Glycogen synthase kinase 3β in Toll-like receptor signaling. Ryeojin Ko, et al. BMB Rep. 2016 Jun 30;49(6):305-310. PMC5070717, F1
Pathway figure: GSK3B in TLR4 responses
